DUMP biosynthesis in Campylobacter jejuni subsp. jejuni serotype O:6 (strain 81116 / NCTC 11828)

Class: Pyrimidine metabolism

Sub-pathway: dUMP from dCTP (dUTP route)
Step 1 of 2: dCTP deaminase, gene dcd (C8J_1235), UniProt A8FMZ7, EC 3.5.4.13
  dCTP + H2O + H(+) = dUTP + NH4(+) [RHEA:22680]
  Function: Catalyzes the deamination of dCTP to dUTP.
  Evidence for the pathway: by sequence model
